Reaction class: C1b-C4a:*-*:C5a+O1a-C1c+O4a; C5a-C1c:*-*:C1b+C1b+O5a-C1b+C4a+O1a
KEGG reaction class RC00423 (atom-type changes at the reaction centre, the different atoms and the matched atoms)

## Substrate-product pairs
Glycerone phosphate / D-Glyceraldehyde 3-phosphate

## Reactions
D-Glyceraldehyde 3-phosphate <=> Glycerone phosphate (R01015)

## Pathways
Glycolysis / Gluconeogenesis (rn00010)
Fructose and mannose metabolism (rn00051)
Inositol phosphate metabolism (rn00562)
Carbon fixation by Calvin cycle (rn00710)
Metabolic pathways (rn01100)
Biosynthesis of secondary metabolites (rn01110)
Microbial metabolism in diverse environments (rn01120)
Carbon metabolism (rn01200)
Biosynthesis of amino acids (rn01230)

## Orthologs
triosephosphate isomerase (TIM) [EC:5.3.1.1] (K01803)
